A lipid-related gene of Arabidopsis thaliana (LIPID MAPS Proteome Database).

EC Number: 3.1.1.-
Similarity: Belongs to the 'GDSL' lipolytic enzyme family. {ECO:0000305}.
GO function: hydrolase activity, acting on ester bonds (IEA)
GO process: lipid catabolic process (IEA)
GO component: cytosol (IDA)
Domains: Lipase, GDSL

Together, these records describe AT5G62930, GDSL esterase/lipase (Arabidopsis thaliana).